Q6PJG0
Organism: Homo sapiens

Complexes listed under this subunit:
Q6PJG0, S6C4S0 [PDB; PDB:6cbj]
Q6PJG0 x2 [PDB; PDB:1lgv, PDB:1lhz]